TAF10
Type: protein
Organism: Homo sapiens
Identifier: Q12962
Protein name: Transcription initiation factor TFIID subunit 10

Targets:
1. TAF10 is a component of SAGA complex (complex). PMID 34811519
2. TAF10 is a component of TFIID (complex). PMID 27096372